Curated chemical-gene interactions, Comparative Toxicogenomics Database
Organism: Homo sapiens

Effects on cell and tissue processes:
- the compound analog results in decreased cellular metabolic process, in Skin, Cell Line, Tumor (PMID 29970094)
- the compound analog results in decreased cellular metabolic process, in MCF-7 Cells (PMID 29970094)
- the compound analog results in decreased cellular metabolic process, in Breast, Cell Line, Tumor (PMID 29970094)

Compound: lucidin (MeSH C039315)
